MNXR178009: taxifolin hydroxylase

Reaction: (2R,3R)-dihydroquercetin (MNXM1370060) + NAD(P)H (MNXM162231) + O2 (MNXM735438) = NAD(P) (MNXM137) + (2R,3R)-2,3-dihydrogossypetin (MNXM732591) + H2O (WATER)
Not balanced or not checked.
EC numbers: 1.14.13.19 (taxifolin 8-monooxygenase)

The same reaction in each source database:
- ModelSEED rxn27276 (taxifolin hydroxylase; TAXIFOLIN-8-MONOOXYGENASE-RXN.c; taxifolin 8-monooxygenase; taxifolin,NAD(P)H:oxygen oxidoreductase (8-hydroxylating)): O2 + H+ + Taxifolin + NADH-P-OR-NOP = H2O + 2,3-Dihydrogossypetin + NAD-P-OR-NOP
